SHOOT_APICAL_MERISTEM
Arabidopsis thaliana, PlantGSEA

PO:0020148 shoot apical meristem

Collection: other

Genes (100):
- AGL8 (AGAMOUS-like 8)
- ARR3 (response regulator 3)
- ARR4 (response regulator 4)
- ARR6 (response regulator 6)
- ARR7 (response regulator 7)
- AT1G47485 (carboxy-terminally encoded peptide protein)
- ATH1 (homeobox protein ATH1)
- ATHB-15 (Homeobox-leucine zipper family protein / lipid-binding START domain-containing protein)
- AtHB23 (homeobox protein 23)
- ATL5 (AtL5)
- ATML1 (Homeobox-leucine zipper family protein / lipid-binding START domain-containing protein)
- BAM1
- BAM2 (beta-amylase 2)
- BRM (transcription regulatory protein SNF2)
- bZIP2 (basic leucine-zipper 2)
- CAT8 (cationic amino acid transporter 8)
- CDKB2;1 (cyclin-dependent kinase B2;1)
- CDKB2;2 (cyclin-dependent kinase B2;2)
- CLE42 (CLAVATA3/ESR-RELATED 42)
- CLPB3 (casein lytic proteinase B3)
- CTF18 (P-loop containing nucleoside triphosphate hydrolases superfamily protein)
- CYCA2;3 (CYCLIN A2;3)
- CYCD3;1 (CYCLIN D3;1)
- CYP71 (cyclophilin71)
- CYTC-1 (CYTOCHROME C-1)
- E2F1 (E2F transcription factor 1)
- ELF5 (proline-rich family protein)
- ENP (Phototropic-responsive NPH3 family protein)
- ER (enhancer of rudimentary protein)
- FAF2 (FANTASTIC four-like protein (DUF3049))
- FLR1 (Leucine-rich repeat (LRR) family protein)
- GA2OX2 (gibberellin 2-oxidase)
- GA2OX4 (gibberellin 2-oxidase 4)
- GA3OX1 (gibberellin 3-oxidase 1)
- GUT1 (Exostosin family protein)
- HAC1 (histone acetyltransferase of the CBP family 1)
- HAC12 (histone acetyltransferase of the CBP family 12)
- HAC2 (histone acetyltransferase of the CBP family 2)
- HAC4 (histone acetyltransferase of the CBP family 4)
- HAC5 (histone acetyltransferase of the CBP family 5)
- HAM1
- HAM2 (histone acetyltransferase of the MYST family 2)
- HB-7
- HB31 (homeobox protein 31)
- HDG11 (homeodomain GLABROUS 11)
- HDG12 (homeodomain GLABROUS 12)
- HDG2 (homeodomain GLABROUS 2)
- HIRA (histone chaperone HIRA-like protein)
- KCS1 (3-ketoacyl-CoA synthase 1)
- KCS20 (3-ketoacyl-CoA synthase 20)
- KCS6 (3-ketoacyl-CoA synthase 6)
- KRP6 (KIP-related protein 6)
- LOJ (LATERAL ORGAN JUNCTION)
- MDO1 (telomere-capping, CST complex subunit)
- MIR156b (ncRNA)
- MIR164c (ncRNA)
- ML1 (MEI2-like protein 1)
- ML2 (MEI2-like 2)
- ML4 (MEI2-like 4)
- ML5 (MEI2-like protein 5)
- MOS1 (modifier of snc1)
- MPB2C (movement protein binding protein 2C)
- MTA (mRNAadenosine methylase)
- NDT2 (NAD+ transporter 2)
- OBP1 (OBF binding protein 1)
- ORC1A (origin recognition complex 1)
- ORC1B (origin of replication complex 1B)
- PCFS4 (PCF11P-similar protein 4)
- PGY1 (Ribosomal protein L1p/L10e family)
- PGY2 (Ribosomal protein L6 family)
- PHB (Homeobox-leucine zipper family protein / lipid-binding START domain-containing protein)
- PHV (Homeobox-leucine zipper family protein / lipid-binding START domain-containing protein)
- PLP3a (thioredoxin domain PLP3A-like protein)
- PRMT4A (protein arginine methyltransferase 4A)
- PRMT4B (protein arginine methyltransferase 4B)
- PSY1 (plant peptide containing sulfated tyrosine 1)
- PSY1R (Leucine-rich receptor-like protein kinase family protein)
- REF6 (relative of early flowering 6)
- REV (Homeobox-leucine zipper family protein / lipid-binding START domain-containing protein)
- RHA2A (RING-H2 finger A2A)
- RPT2a (regulatory particle AAA-ATPase 2A)
- RR5 (response regulator 5)
- SHM2 (serine hydroxymethyltransferase 2)
- SIM (cyclin-dependent protein kinase inhibitor)
- SK18 (E3 ubiquitin ligase SCF complex subunit SKP1/ASK1 family protein)
- SK9 (SKP1-like 9)
- SKP1 (S phase kinase-associated protein 1)
- SPL4 (squamosa promoter binding protein-like 4)
- SPX4 (SPX domain-containing protein 4)
- SYD (P-loop containing nucleoside triphosphate hydrolases superfamily protein)
- TEL1 (terminal EAR1-like 1)
- TEL2 (terminal EAR1-like 2)
- TRN1 (tornado 1)
- TRN2 (Tetraspanin family protein)
- U11/U12-31K (RNA recognition motif and CCHC-type zinc finger domains containing protein)
- UBC1 (ubiquitin carrier protein 1)
- UBC2 (ubiquiting-conjugating enzyme 2)
- WOX14 (WUSCHEL related homeobox 14)
- WUS (Homeodomain-like superfamily protein)
- XERICO (RING/U-box superfamily protein)
